Curated lipid reactions of one Mus musculus enzyme (SwissLipids):

1. zymosterol + NADPH + H(+) => 5alpha-cholest-8-en-3beta-ol + NADP(+) (RHEA:36401)

The entry described above is Dhcr24 (Delta(24)-sterol reductase, Q8VCH6), Mus musculus.